Curated chemical-gene interactions, Comparative Toxicogenomics Database
Organism: Caenorhabditis elegans

The compound results in increased expression of mRNA:
- cyp-29A2, daf-16, elt-2, gpx-5, gpx-6, hsp-60, mtl-1, skn-1, sod-4 (PMID 23081760)
- col-139, col-19, col-43, col-80 (PMID 33495402)
- gst-4, sod-1, sod-3 (PMID 31369748)
- cep-1, egl-1 (PMID 33197508)
- glb-13 (PMID 23508993)
- hif-1 (PMID 23583631)

The compound affects the localization of protein:
- daf-16 (PMID 15888317)
- skn-1 (PMID 17964427)

Interactions in context:
- AAKG-2 protein results in decreased susceptibility to the compound (PMID 22737090)
- [HSF-1 protein co-treated with LYZ protein co-treated with AAKG-2 protein co-treated with UCP2 protein] results in decreased susceptibility to the compound (PMID 22737090)
- [HSF-1 protein co-treated with LYZ protein co-treated with AAKG-2 protein] results in decreased susceptibility to the compound (PMID 22737090)
- [UCP2 protein co-treated with AAKG-2 protein co-treated with LYZ protein] results in decreased susceptibility to the compound (PMID 22737090)
- [UCP2 protein co-treated with AAKG-2 protein] results in decreased susceptibility to the compound (PMID 22737090)
- AAT-8 protein affects the susceptibility to the compound (PMID 17608836)
- ACDH-13 protein affects the susceptibility to the compound (PMID 17608836)
- AGE-1 gene mutant form results in decreased susceptibility to the compound (PMID 12470895, 28366735)
- ANT-1.1 protein affects the susceptibility to the compound (PMID 17608836)
- ASM-3 protein affects the susceptibility to the compound (PMID 17608836)
- ATF-7 gene mutant form results in increased susceptibility to the compound (PMID 28632756)
- C47E12.2 protein affects the susceptibility to the compound (PMID 17608836)
- CED-9 protein results in decreased susceptibility to the compound (PMID 15475374)
- CEP-1 protein mutant form results in increased susceptibility to the compound (PMID 33197508)
- CHE-11 gene mutant form results in decreased susceptibility to the compound (PMID 14982934)
- CHE-13 gene mutant form results in decreased susceptibility to the compound (PMID 14982934)
- CHE-3 gene mutant form results in decreased susceptibility to the compound (PMID 14982934)
- KRI-1 protein promotes the reaction [the compound results in increased expression of COL-139 mRNA] (PMID 33495402)
- SKN-1 protein promotes the reaction [the compound results in increased expression of COL-139 mRNA] (PMID 33495402)
- KRI-1 promotes the reaction [the compound results in increased expression of COL-19 mRNA] (PMID 33495402)
- SKN-1 promotes the reaction [the compound results in increased expression of COL-19 mRNA] (PMID 33495402)
- KRI-1 protein promotes the reaction [the compound results in increased expression of COL-43 mRNA] (PMID 33495402)
- SKN-1 protein promotes the reaction [the compound results in increased expression of COL-43 mRNA] (PMID 33495402)
- KRI-1 protein promotes the reaction [the compound results in increased expression of COL-80 mRNA] (PMID 33495402)
- SKN-1 protein promotes the reaction [the compound results in increased expression of COL-80 mRNA] (PMID 33495402)
- COX-6C protein affects the susceptibility to the compound (PMID 17608836)
- CYC-2.1 protein affects the susceptibility to the compound (PMID 17608836)
- CYP-33E2 protein affects the susceptibility to the compound (PMID 17608836)
- DAF-16 gene mutant form results in decreased susceptibility to the compound (PMID 14982934)
- DAF-16 gene mutant form results in increased susceptibility to the compound (PMID 12470895, 28366735)
- RGS-1 protein affects the reaction [the compound affects the localization of DAF-16 protein] (PMID 28366735)
- SEK-1 gene mutant form inhibits the reaction [the compound affects the localization of DAF-16 protein] (PMID 15888317)
- DAF-18 gene mutant form results in increased susceptibility to the compound (PMID 17608836)
- DAF-2 gene mutant form results in decreased susceptibility to the compound (PMID 11709184, 17608836, 28366735)
- DAF-2 protein affects the susceptibility to the compound (PMID 17608836)
- RGS-1 protein affects the reaction [DAF-2 gene mutant form results in decreased susceptibility to the compound] (PMID 28366735)
- DAF-6 gene mutant form results in decreased susceptibility to the compound (PMID 14982934)
- DLD-1 protein affects the susceptibility to the compound (PMID 17608836)
- DRP-1 gene mutant form affects the susceptibility to the compound (PMID 28602540)
- DYF-13 gene mutant form results in decreased susceptibility to the compound (PMID 14982934)
- DYF-3 gene mutant form results in decreased susceptibility to the compound (PMID 14982934)
- DYF-7 gene mutant form results in decreased susceptibility to the compound (PMID 14982934)
- EAT-3 gene mutant form results in increased susceptibility to the compound (PMID 28602540)
- EAT-3 protein affects the susceptibility to the compound (PMID 18454199)
- EAT-3 protein mutant form results in increased susceptibility to the compound (PMID 18454199)
- ELT-6 protein affects the susceptibility to the compound (PMID 17608836)
- EPC-1 protein affects the susceptibility to the compound (PMID 17608836)
- F13B6.1 protein affects the susceptibility to the compound (PMID 17608836)
- F56D5.5 protein affects the susceptibility to the compound (PMID 17608836)
- FZO-1 gene mutant form results in increased susceptibility to the compound (PMID 28602540)
- GAS-1 gene mutant form affects the susceptibility to the compound (PMID 15888316)
- GAS-1 gene mutant form results in increased susceptibility to the compound (PMID 11709184)
- GLB-13 gene mutant form results in increased susceptibility to the compound (PMID 23508993)
- [GLB-13 gene mutant form results in increased susceptibility to the compound] which results in increased abundance of Reactive Oxygen Species (PMID 23508993)
- GSR-1 protein affects the susceptibility to the compound (PMID 23593298)
- GST-10 protein results in decreased susceptibility to the compound (PMID 16300482)
- GSTO-1 protein results in decreased susceptibility to the compound (PMID 17901115)
- Acetylcysteine inhibits the reaction [the compound results in increased expression of HIF-1 mRNA] (PMID 23583631)
- [HSF-1 protein co-treated with LYZ protein] results in decreased susceptibility to the compound (PMID 22737090)
- HSF-1 protein results in decreased susceptibility to the compound (PMID 22737090)
- INX-8 protein affects the susceptibility to the compound (PMID 17608836)
- ISP-1 gene mutant form results in decreased susceptibility to the compound (PMID 11709184)
- ISP-1 protein mutant form results in decreased susceptibility to the compound (PMID 33197508)
- K07H8.8 protein affects the susceptibility to the compound (PMID 17608836)
- K12H4.5 protein affects the susceptibility to the compound (PMID 17608836)
- MARS-1 protein affects the susceptibility to the compound (PMID 17608836)
- MEC-1 gene mutant form results in decreased susceptibility to the compound (PMID 14982934)
- MEV-1 gene mutant form affects the susceptibility to the compound (PMID 15888316)
- MEV-1 gene mutant form results in increased susceptibility to the compound (PMID 11237107, 11709184, 12470895)
- MRPL-1 protein affects the susceptibility to the compound (PMID 17608836)
- MRPS-33 protein affects the susceptibility to the compound (PMID 17608836)
- MRPS-9 protein affects the susceptibility to the compound (PMID 17608836)
- NDUA-5 protein affects the susceptibility to the compound (PMID 17608836)
- NDUB-6 protein affects the susceptibility to the compound (PMID 17608836)
- NDUS-8 protein affects the susceptibility to the compound (PMID 17608836)
- NUO-4 protein affects the susceptibility to the compound (PMID 17608836)
- OGDH-1 protein affects the susceptibility to the compound (PMID 17608836)
- OSM-1 gene mutant form results in decreased susceptibility to the compound (PMID 14982934)
- OSM-3 gene mutant form results in decreased susceptibility to the compound (PMID 14982934)
- OSM-5 gene mutant form results in decreased susceptibility to the compound (PMID 14982934)
- OSM-6 gene mutant form results in decreased susceptibility to the compound (PMID 14982934)
- PAT-4 protein affects the susceptibility to the compound (PMID 17608836)
- PDK-1 gene mutant form results in decreased susceptibility to the compound (PMID 28366735)
- PDK-1 gene mutant form results in increased susceptibility to the compound (PMID 28632756)
- QARS-1 protein affects the susceptibility to the compound (PMID 17608836)
- R10H10.7 protein affects the susceptibility to the compound (PMID 17608836)
- RAL-1 protein affects the susceptibility to the compound (PMID 17608836)
- RGS-1 gene mutant form results in decreased susceptibility to the compound (PMID 28366735)
- RPS-23 protein affects the susceptibility to the compound (PMID 17608836)
- RPS-5 protein affects the susceptibility to the compound (PMID 17608836)
- SOD-1 protein results in decreased susceptibility to the compound (PMID 22737090)
- SPE-26 protein affects the susceptibility to the compound (PMID 17608836)
- T05A1.5 protein affects the susceptibility to the compound (PMID 17608836)
- T28D6.4 protein affects the susceptibility to the compound (PMID 17608836)
- TAX-2 gene mutant form results in decreased susceptibility to the compound (PMID 14982934)
- TES-1 protein affects the susceptibility to the compound (PMID 17608836)
- TIMM-17B.1 mutant form results in decreased susceptibility to the compound (PMID 24315374)
- Y57G11C.1147 protein affects the susceptibility to the compound (PMID 17608836)
- Y69A2AR.19 protein affects the susceptibility to the compound (PMID 17608836)
- YARS-2 protein affects the susceptibility to the compound (PMID 17608836)

Effects on cell and tissue processes:
- CEP-1 protein mutant form affects the reaction [the compound results in increased determination of adult lifespan] (PMID 33197508)
- convallatoxin inhibits the reaction [the compound affects determination of adult lifespan], in Tissues (PMID 28503972)
- convallatoxin inhibits the reaction [[the compound affects determination of adult lifespan] which results in increased multicellular organism aging], in Tissues (PMID 28503972)
- DAF-16 gene mutant form inhibits the reaction [convallatoxin inhibits the reaction [the compound affects determination of adult lifespan]], in Tissues (PMID 28503972)
- DAF-16 gene mutant form inhibits the reaction [convallatoxin inhibits the reaction [[the compound affects determination of adult lifespan] which results in increased multicellular organism aging]], in Tissues (PMID 28503972)
- the compound affects determination of adult lifespan, in Tissues (PMID 28503972)
- [the compound affects determination of adult lifespan] which results in increased multicellular organism aging, in Tissues (PMID 28503972)
- the compound results in increased determination of adult lifespan (PMID 33197508)
- Resveratrol inhibits the reaction [the compound affects determination of adult lifespan], in Tissues (PMID 28503972)
- Resveratrol inhibits the reaction [[the compound affects determination of adult lifespan] which results in increased multicellular organism aging], in Tissues (PMID 28503972)
- SIR-2.1 gene mutant form inhibits the reaction [convallatoxin inhibits the reaction [the compound affects determination of adult lifespan]], in Tissues (PMID 28503972)
- SIR-2.1 gene mutant form inhibits the reaction [convallatoxin inhibits the reaction [[the compound affects determination of adult lifespan] which results in increased multicellular organism aging]], in Tissues (PMID 28503972)
- SIR-2.1 gene mutant form inhibits the reaction [Resveratrol inhibits the reaction [the compound affects determination of adult lifespan]], in Tissues (PMID 28503972)
- SIR-2.1 gene mutant form inhibits the reaction [Resveratrol inhibits the reaction [[the compound affects determination of adult lifespan] which results in increased multicellular organism aging]], in Tissues (PMID 28503972)
- Carnitine promotes the reaction [the compound deficiency inhibits the reaction [the compound results in decreased hatching]], in Ovum (PMID 33290254)
- the compound deficiency inhibits the reaction [the compound results in decreased hatching], in Ovum (PMID 33290254)
- the compound results in decreased hatching, in Ovum (PMID 33290254)
- Carnitine promotes the reaction [the compound deficiency inhibits the reaction [the compound affects locomotion]] (PMID 33290254)
- the compound affects locomotion (PMID 33290254)
- the compound deficiency inhibits the reaction [the compound affects locomotion] (PMID 33290254)
- CEP-1 protein mutant form affects the reaction [the compound affects mitochondrial DNA replication], in Mitochondria (PMID 33197508)
- ISP-1 protein mutant form affects the reaction [the compound affects mitochondrial DNA replication], in Mitochondria (PMID 33197508)
- the compound affects mitochondrial DNA replication, in Mitochondria (PMID 33197508)
- the compound results in increased mitochondrial unfolded protein response, in Mitochondria (PMID 33197508)
- the compound results in decreased mitochondrion organization, in Muscles, Mitochondria (PMID 33197508)
- CEP-1 protein mutant form promotes the reaction [the compound affects multicellular organism reproduction] (PMID 33197508)
- ISP-1 protein mutant form inhibits the reaction [the compound affects multicellular organism reproduction] (PMID 33197508)
- the compound affects multicellular organism reproduction (PMID 33197508)
- the compound results in decreased positive regulation of multicellular organism growth (PMID 25770127)
- astaxanthine inhibits the reaction [the compound results in increased positive regulation of reactive oxygen species biosynthetic process], in Tissues (PMID 27527357)
- convallatoxin inhibits the reaction [the compound results in increased positive regulation of reactive oxygen species biosynthetic process], in Tissues (PMID 28503972)
- the compound results in increased positive regulation of reactive oxygen species biosynthetic process, in Tissues (PMID 27527357, 28503972)
- the compound results in increased positive regulation of reactive oxygen species biosynthetic process, in Body Regions (PMID 31369748)
- DAF-16 protein affects the reaction [RGS-1 protein affects the reaction [the compound results in increased reactive oxygen species biosynthetic process]] (PMID 28366735)
- the compound results in increased reactive oxygen species biosynthetic process (PMID 28366735)
- RGS-1 protein affects the reaction [the compound results in increased reactive oxygen species biosynthetic process] (PMID 28366735)
- Carnitine promotes the reaction [the compound deficiency inhibits the reaction [[the compound affects reactive oxygen species metabolic process] which results in increased abundance of Reactive Oxygen Species]], in Intestines (PMID 33290254)
- the compound affects reactive oxygen species metabolic process, in Intestines (PMID 33290254)
- [the compound affects reactive oxygen species metabolic process] which results in increased abundance of Reactive Oxygen Species, in Intestines (PMID 33290254)
- the compound deficiency inhibits the reaction [[the compound affects reactive oxygen species metabolic process] which results in increased abundance of Reactive Oxygen Species], in Intestines (PMID 33290254)
- the compound affects regulation of mitochondrial membrane potential, in Mitochondria (PMID 33197508)
- the compound results in decreased reproduction (PMID 25770127)
- Carnitine promotes the reaction [the compound deficiency inhibits the reaction [the compound results in increased response to hydrogen peroxide]] (PMID 33290254)
- the compound deficiency inhibits the reaction [the compound results in increased response to hydrogen peroxide] (PMID 33290254)
- the compound results in increased response to hydrogen peroxide (PMID 33290254)

Compound: Paraquat (MeSH D010269)
